Esomeprazole
Rattus norvegicus, Comparative Toxicogenomics Database, MeSH D064098

Effects on cell and tissue processes:
- Esomeprazole affects response to xenobiotic stimulus, in Microsomes, Liver (PMID 39643151)
- [Esomeprazole affects response to xenobiotic stimulus] which affects the metabolism of Rivaroxaban, in Microsomes, Liver (PMID 39643151)
